(4S)-carvone biosynthesis (MetaCyc pathway; reactions matched in BKMS-react)

1. geranyl diphosphate = (R)-limonene + diphosphate
   enzyme: myrcene synthase (EC 4.2.3.15) [Arabidopsis thaliana TPS24, TPS10]; (R)-limonene synthase (EC 4.2.3.20)
   note: natural substrates
   ids: KEGG R06120; MetaCyc 4.2.3.20-RXN; BRENDA BR47586
2. (4R)-limonene + reduced [NADPH-hemoprotein reductase] + dioxygen = (+)-trans-carveol + oxidized [NADPH-hemoprotein reductase] + H2O
   enzyme: (R)-limonene 6-monooxygenase (EC 1.14.14.53) [Homo sapiens CYP2C9, CYP2C19]
   note: natural substrates, generic, protein
   ids: MetaCyc RXN-10746
3. (+)-trans-carveol + NAD+ = (+)-(S)-carvone + NADH + H+
   enzyme: (+)-trans-carveol dehydrogenase (EC 1.1.1.275)
   note: natural substrates
   ids: KEGG R06117; MetaCyc RXN-9397; BRENDA BR47616
Gene names in square brackets are Swiss-Prot proteins with that EC number.